Genes and signaling pathways involved in ureter development
Lower urinary tract development and disease. Hila Milo Rasouly, et al. Wiley Interdiscip Rev Syst Biol Med. ;5(3):307-342. PMC3627353, F3

Genes and signaling pathways involved in ureter development. Scheme of genes and signaling pathways involved in the development of the urothelial cells (green), the stromal cells (pink), the smooth muscle cells (yellow) and the adventitial fibroblasts (blue). The transcription factor Tbx18 is one of the major early genes in ureter differentiation. Tbx18 is expressed in undifferentiated ureter mesenchymal cells and promotes the differentiation of both urothelium and smooth muscle cells. Uroplakins (UPKs) are expressed on the apical surface of urothelial cells which also express Shh (sonic hedgehog) and Wnt molecules. Dlg1 plays an essential role in the differentiation of the stromal cells that express the marker gene Raldh2. The Hedgehog signaling (Shh and its receptor Ptch) plays a major role in the ureteric smooth muscle maturation through molecules in the TGF-β signaling pathway such as Bmp4 and Tshz3. Shh is also necessary for the differentiation of ureteric pacemaker cells by suppressing the Gli3 repressor (Gli3R) through Smo (Smoothened) which in turn activates the expression of Kit and Hcn3. The canonical Wnt signaling is necessary for the differentiation of smooth muscle cells and the repression of the adventitial fibroblast cell differentiation. The smooth muscle cells express the Wnt receptors Frizzled (Fzd) which activates β-catenin (Ctnnb1). Calcineurin b1 (Cnb1) is required in the mesenchyme and smooth muscle cells for the development of pyeloureteral peristaltic machinery. The Angiotensin pathway may activate Cnb1.

Possible Homo sapiens genes, matched automatically to the figure's text: HCN3, SMO, SHH, KIT, CTNNB1, TBX18, BMP4, TSHZ3, DLG1, AGTR1
